Organism: Homo sapiens
Location: Cell membrane; Multi-pass membrane protein; Multi-pass membrane protein; Cell junction; synapse; postsynaptic cell membrane
General function: Involved in ionotropic glutamate receptor activity
Specific function: NMDA receptor subtype of glutamate-gated ion channels with high calcium permeability and voltage-dependent sensitivity to magnesium. Mediated by glycine
Domains: ANF_receptor (PF01094), Lig_chan (PF00060), SBP_bac_3 (PF00497), NMDAR2_C (PF10565)

Associated metabolites
Calcium; Magnesium; Loperamide; L-Glutamic acid (PMID 17229973, 17662248); Meperidine (PMID 10735801); Haloperidol (PMID 16407246, 17092607, 17588330, 11752352, 11741727, 11102491, 9572299); Felbamate (PMID 10215667, 10690753, 11752352, 18311896, 18253065); Memantine (PMID 11854433, 15452358, 16009352, 9120573, 14530799)

Gene Ontology
Component: outer membrane-bounded periplasmic space; periplasmic space; membrane; cell part
Function: ionotropic glutamate receptor activity; glutamate receptor activity; extracellular-glutamate-gated ion channel activity; excitatory extracellular ligand-gated ion channel activity; extracellular ligand-gated ion channel activity; ligand-gated ion channel activity; ion channel activity; ion transmembrane transporter activity; substrate-specific transmembrane transporter activity; transmembrane transporter activity; transmembrane receptor activity; receptor activity; transporter activity; signal transducer activity; molecular transducer activity
Process: ion transport; transport; establishment of localization

References
PMID 15489334, PMID 10748157, PMID 8768735, PMID 7999784, PMID 7959773, PMID 9547169

Protein: Glutamate [NMDA] receptor subunit epsilon-2 (gene GRIN2B, UniProt Q13224, HMDBP01644, locus 12p12); also called N-methyl D-aspartate receptor subtype 2B, N-methyl-D-aspartate receptor subunit 3, NMDAR2B, NR2B, NR3, hNR3